Structure elucidation of the novel carotenoid gemmatoxanthin from the photosynthetic complex of Gemmatimonas phototrophica AP64
Structure elucidation of the novel carotenoid gemmatoxanthin from the photosynthetic complex of Gemmatimonas phototrophica AP64. Nupur, et al. Sci Rep. 2021;11:15964. PMC8342508, F5

Tentative biosynthetic pathway of gemmatoxanthin. The biosynthesis of the gemmatoxanthin pathway begins from phytoene and lycopene. Lycopene undergoes modification by the hydroxylase/oxidase activity of enzymes (genes are not yet known) to form lycopen-19-al which was tentatively predicted in Lamprocystis roseopersicina belonging to the Chromatiaceae family,. The cruF gene and crtF gene are probably responsible for the addition of terminal methoxy group in the pathway. We hypothesize that the 1′ carbon of methyl group undergoes modification by the hydroxylase/oxidase enzyme encoded by cruH gene yielding carboxylic acid, which is already known in synechoxanthin pathway,. Two unidentified genes similar to cruH gene was found in the genome of the G. phototrophica AP64 using tblastn showing 36.607% similarity (GEMMAAP_15370) and 23.034% identity (GEMMAAP_15125).
